Pathway figure: Functional TGFB1 polymorphism in the donor associates with long-term graft survival after kidney transplantation
Paper: A functional TGFB1 polymorphism in the donor associates with long-term graft survival after kidney transplantation. Felix Poppelaars, et al. Clin Kidney J. 2022 Feb;15(2):278-286. PMC8824786, F1
Automatic matches of the figure's words to Homo sapiens gene names (unchecked): TGFBR1, TGFBR2, SMAD4, SMAD3, SMAD2
Automatic matches of the figure's words to Mus musculus gene names (unchecked): Tgfbr1, Tgfbr2, Smad4, Smad3, Smad2

Caption: TGF-β1 signaling pathway and examined TGFB1 Thr263Ile gene variant.(A) TGF-β1 signaling occurs when TGF-β1 forms a complex with surface-bound TGF-β receptors 1 and 2 (TGF-βR1 and TGF-βR2 respectively). Specifically, two heterodimers of TGF-βR1/TGF-βR2 coalesce in the presence of dimeric TGF-β1, resulting in heterotetrameric complex. (B) The proximity of the intracytoplasmic tails of TGF-βR2 initiates the sequential phosphorylation of TGF-βR1 and the SMAD signal transducers, SMAD2 and -3. (Of note, although it is uncommon, following TGF-βR1 phosphorylation non-SMAD-mediated signaling can also occur.) Once SMAD2/-3 has formed a dimeric unit, it can bind SMAD4, leading to nuclear translocation of the trimeric pSMAD2/-3 and SMAD4 complex. Inside the nucleus, the trimeric complex elicits transcription of TGF-β target genes, resulting in a myriad of cellular responses from bone remodeling to fibrosis, to apoptosis and immunosuppression. (C) To appreciate the potential role of TGFB1-related SNPs in kidney transplant recipients and donor transplant kidneys, we assessed the association between transplant survival outcomes and the TGFB1 SNP rs1800472C>T, which causes a missense mutation (p.Thr263Ile) in TGF-β1. Ile, isoleucine; SMAD, mothers against decapentaplegic homologue; TGF-β, transforming growth factor beta; TGF-βR, transforming growth factor beta receptor; Thr, threonine.
